A lipid-related gene of Homo sapiens (LIPID MAPS Proteome Database).

EC Number: 1.14.14.1
Summary: This gene encodes a member of the cytochrome P450 superfamily of enzymes. The cytochrome P450 proteins are monooxygenases which catalyze many reactions involved in drug metabolism and synthesis of cholesterol, steroids and other lipids. This protein likely localizes to the endoplasmic reticulum. When expressed in yeast the enzyme is capable of oxdizing arachidonic acid. It can also catalyze the epoxidation of 22:6n-3 and 22:5n-3 polyunsaturated long-chain fatty acids. This gene is part of a cluster of cytochrome P450 genes on chromosome 19. Alternative splicing results in multiple transcript variants. [provided by RefSeq, Apr 2014]
Catalytic Activity: RH + reduced flavoprotein + O(2) = ROH + oxidized flavoprotein + H(2)O.
Cofactor: Name=heme; Xref=ChEBI
Function: Catalyzes leukotriene B4 omega-hydroxylation and arachidonic acid omega-hydroxylation but with an activity much lower than that of CYP4F2. Catalyzes the hydroxylation of the antihistamine ebastine.
Similarity: Belongs to the cytochrome P450 family.
Subcellular Location: Endoplasmic reticulum membrane {ECO
Tissue Specificity: Expressed in small intestine, liver, colon and heart.
Reactome pathways: Eicosanoids; Fatty acids
GO function: alkane 1-monooxygenase activity (ISS); arachidonic acid epoxygenase activity (ISS); aromatase activity (IEA); heme binding (IEA); iron ion binding (IEA); leukotriene-B4 20-monooxygenase activity (ISS); vitamin-K-epoxide reductase (warfarin-sensitive) activity (ISS)
GO process: arachidonic acid metabolic process (ISS); drug metabolic process (ISS); epoxygenase P450 pathway (ISS); leukotriene B4 catabolic process (ISS); long-chain fatty acid metabolic process (ISS); negative regulation of blood coagulation (ISS); oxidation-reduction process (ISS); pressure natriuresis (ISS); renal water homeostasis (ISS); small molecule metabolic process (TAS); sodium ion homeostasis (ISS); very long-chain fatty acid metabolic process (ISS); vitamin E metabolic process (ISS); vitamin K biosynthetic process (ISS); xenobiotic metabolic process (TAS)
GO component: apical plasma membrane (ISS); cytoplasm (ISS); endoplasmic reticulum membrane (TAS); integral component of membrane (IEA); intracellular membrane-bounded organelle (ISS)
Domains: Cytochrome P450; Cytochrome P450, E-class, group I; Cytochrome P450, conserved site

Name of this entry: CYP4F12, cytochrome P450, family 4, subfamily F, polypeptide 12 (Homo sapiens).